FARP2-NRP1-PlexinA3 complex

Organism: Homo sapiens

Subunits:
FERM, RhoGEF and pleckstrin domain-containing protein 2 (FARP2, UniProt O94887). Rho-guanine nucleotide exchange factor that activates RAC1. Plays a role in the response to class 3 semaphorins and remodeling of the actin cytoskeleton
Neuropilin-1 (NRP1, UniProt O14786). The membrane-bound isoform 1 is a receptor involved in the development of the cardiovascular system, in angiogenesis, in the formation of certain neuronal circuits and in organogenesis outside the nervous system. It mediates the chemorepulsant activity of semaphorins. It binds to semaphorin 3A, The PLGF-2 isoform of PGF, The VEGF-165 isoform of VEGF and VEGF-B. Coexpression with KDR results in increased VEGF-165 binding to KDR as well as increased chemotaxis. It may regulate VEGF-induced angiogenesis.
Plexin-A3 (PLXNA3, UniProt P51805). Coreceptor for SEMA3A and SEMA3F. Necessary for signaling by class 3 semaphorins and subsequent remodeling of the cytoskeleton. Plays a role in axon guidance in the developing nervous system. Regulates the migration of sympathetic neurons, but not of neural crest precursors. Required for normal dendrite spine morphology in pyramidal neurons. May play a role in regulating semaphorin-mediated programmed cell death in the developing nervous system. Class 3 semaphorins bind to a complex composed of a neuropilin and a plexin. The plexin modulates the affinity of the complex for specific semaphorins, and its cytoplasmic domain is required for the activation of down-stream signaling events in the cytoplasm.